Type: small molecule
Organism: Homo sapiens

Curated causal relations that act on it:
MBOAT7 (Membrane-bound acylglycerophosphatidylinositol O-acyltransferase MBOAT7) up-regulates the quantity of [this small molecule] by chemical modification.
  Evidence (PMID 18772128; in vitro): The cycle of deacylation and reacylation of phospholipids plays a critical role in regulating availability of arachidonic acid for eicosanoid production. The major yeast lysophospholipid acyltransferase, Ale1p, is related to mammalian membrane-bound O-acyltransferase (MBOAT) proteins. MBOAT7 is a lysophosphatidylinositol acyltransferase with remarkable specificity for arachidonoyl-CoA. MBOAT5 and MBOAT7 are particularly susceptible to inhibition by thimerosal. Human neutrophils express mRNA for these four enzymes, and neutrophil microsomes incorporate arachidonoyl chains into phosphatidylinositol, phosphatidylcholine, PS, and phosphatidylethanolamine in a thimerosal-sensitive manner. These results strongly implicate MBOAT5 and MBOAT7 in arachidonate recycling, thus regulating free arachidonic acid levels and leukotriene synthesis in neutrophils.

2-acyl-sn-glycero-3-phospho-D-myo-inositol (small molecule) up-regulates the quantity of [this small molecule] as its precursor.
  Evidence (PMID 18772128; in vitro): The cycle of deacylation and reacylation of phospholipids plays a critical role in regulating availability of arachidonic acid for eicosanoid production. The major yeast lysophospholipid acyltransferase, Ale1p, is related to mammalian membrane-bound O-acyltransferase (MBOAT) proteins. MBOAT7 is a lysophosphatidylinositol acyltransferase with remarkable specificity for arachidonoyl-CoA. MBOAT5 and MBOAT7 are particularly susceptible to inhibition by thimerosal. Human neutrophils express mRNA for these four enzymes, and neutrophil microsomes incorporate arachidonoyl chains into phosphatidylinositol, phosphatidylcholine, PS, and phosphatidylethanolamine in a thimerosal-sensitive manner. These results strongly implicate MBOAT5 and MBOAT7 in arachidonate recycling, thus regulating free arachidonic acid levels and leukotriene synthesis in neutrophils.

acyl-CoA (small molecule) up-regulates the quantity of [this small molecule] as its precursor.
  Evidence (PMID 18772128; in vitro): The cycle of deacylation and reacylation of phospholipids plays a critical role in regulating availability of arachidonic acid for eicosanoid production. The major yeast lysophospholipid acyltransferase, Ale1p, is related to mammalian membrane-bound O-acyltransferase (MBOAT) proteins. MBOAT7 is a lysophosphatidylinositol acyltransferase with remarkable specificity for arachidonoyl-CoA. MBOAT5 and MBOAT7 are particularly susceptible to inhibition by thimerosal. Human neutrophils express mRNA for these four enzymes, and neutrophil microsomes incorporate arachidonoyl chains into phosphatidylinositol, phosphatidylcholine, PS, and phosphatidylethanolamine in a thimerosal-sensitive manner. These results strongly implicate MBOAT5 and MBOAT7 in arachidonate recycling, thus regulating free arachidonic acid levels and leukotriene synthesis in neutrophils.

Regulated entity: 1-phosphatidyl-1D-myo-inositol
Identifier: CHEBI:16749